γ-aminobutyraldehyde dehydrogenase (Methylmalonate-semialdehyde dehydrogenase [acylating], mitochondrial, ALDH6B2, UniProt Q0WM29)

Organism: Arabidopsis thaliana
EC: 1.2.1.27
Copies in the complex: 4

Reactions catalysed
4-Aminobutyraldehyde + Water + NAD => Hydrogen Ion + NADH + γ-Aminobutyric acid